Type: chemical
Organism: Homo sapiens

Targets:
1. [this chemical] increases the expression of SLC5A5 (indirect). PMID 16257484

Regulator: Diisodecyl phthalate
Identifier: CHEBI:34709